Drug group: Fluoropyrimidine antineoplastic
KEGG drug group DG01935

Class
Antineoplastic
DG02018  Antimetabolite
DG01958  Nucleic acid derivative, antineoplastic

Members
Fluorouracil
D00584  Fluorouracil (JP19/USP/INN)  <JP/US>
D07974  Fluorouracil sodium salt
D01244  Tegafur (JP19/USAN/INN)
D01784  Carmofur (JP19/INN)
D01223  Capecitabine (JAN/USP/INN)  <JP/US>
D04197  Floxuridine (USP/INN)  <US>
D01309  Doxifluridine (JP19/INN)  <JP>
D12388  Fosifloxuridine nafalbenamide
